Target: SNU13
Organism: Homo sapiens
Identifier: P55769
Protein name: NHP2-like protein 1

Regulation collected from pathway and interaction resources:
1. Binding partners, no direction known: CDKN2C [HPRD, SPIKE; PMID 16169070]; GTF3C1 [HPRD, SPIKE; PMID 16169070]; LRIF1 [HPRD, SPIKE; PMID 16169070]; NUFIP1 [BioGRID, HINT; PMID 24234454, 17636026, 27594683]; POLA2 [HPRD, SPIKE; PMID 16169070]; PRPF4 [HINT, Lit-BM-17; PMID 16723661, 26496610, 28781166, 30315277, 30975767, 33961781, 38658629, 38778104]; RAD17 [HPRD, Lit-BM-17, SPIKE; PMID 10593953, 16189514]; RBM10 [HPRD, SPIKE; PMID 16169070, 16713569]; RBM10 [HPRD, SPIKE; PMID 16169070, 16713569]; XRCC6 [HPRD, SPIKE; PMID 16169070]

Intercellular roles and location: intracellular